Antiarol
KEGG compound C10765
Also called: 3,4,5-Trimethoxyphenol

Properties:
Formula: C9H12O4
Exact mass: 184.0736
Mol weight: 184.19

Cross-references:
CAS: 642-71-7
PubChem: 12948
ChEBI: 2760
KNApSAcK: C00002637
NIKKAJI: J107.381H
